CHI3L1: pathway-derived functional interactions
Reactome functional interaction network. Organism: Homo sapiens.

CHI3L1 is acted on by [expression control] EP300, JUND, SP3, SPI1, STAT3, USF1.